2-Oxohexanoate (cpd00669) in ModelSEED biochemistry

formula C6H9O3, charge -1, mass 129.0; SMILES CCCCC(=O)C(=O)[O-]; InChIKey XNIHZNNZJHYHLC-UHFFFAOYSA-M

Synonyms: 2-Oxohexanoic acid; 2-ketocaproate; 2-ketohexanoate; 2-ketohexanoic acid; 2-oxocaproate; 2-oxohexanoic acid; alpha-Ketocaproic acid; alpha-ketocaproate

KEGG C00902; MetaCyc 2-OXOHEXANOATE; ChEBI 35177

Formed in:
- 2-Oxoglutarate + L-Norleucine <=> L-Glutamate + 2-Oxohexanoate (rxn02188, EC 2.6.1.67)
- H2O + O2 + L-Norleucine => NH3 + H2O2 + 2-Oxohexanoate (rxn55015)
- O2 + 2-hydroxyhexanoate => H2O2 + 2-Oxohexanoate (rxn56700)
Consumed in:
- L-Kynurenine + 2-Oxohexanoate => H2O + Kynurenate + L-Norleucine (rxn56010)
- L-Kynurenine + 2-Oxohexanoate <=> 4-(2-Aminophenyl)-2,4-dioxobutanoate + L-Norleucine (rxn56011)